Trimetrexate glucuronate (USAN)
KEGG drug D06239
Also called: Neutrexin (TN)

## Properties
  Formula: C19H23N5O3. C6H10O7
  Exact mass: 563.2227
  Mol weight: 563.56

## Efficacy
  Antineoplastic, Antimetabolite

## Targets
  DHFR

## Pathways of the targets
  One carbon pool by folate (hsa00670)
  Folate biosynthesis (hsa00790)

## Class
  Antineoplastic
  DG02018  Antimetabolite
  DG01978  Folic acid analog
  DG01930  Dihydrofolate reductase inhibitor

## Classification
  Anatomical Therapeutic Chemical (ATC) classification > P ANTIPARASITIC PRODUCTS, INSECTICIDES AND REPELLENTS > P01 ANTIPROTOZOALS > P01A AGENTS AGAINST AMOEBIASIS AND OTHER PROTOZOAL DISEASES > P01AX Other agents against amoebiasis and other protozoal diseases > P01AX07 Trimetrexate
  Drug groups > Antineoplastic > DG02018  Antimetabolite > DG01978  Folic acid analog > DG01930  Dihydrofolate reductase inhibitor > DG01013  Trimetrexate
  Target-based classification of drugs > Enzymes > Oxidoreductases (EC1) > Dihydrofolate reductase > DHFR
  Antimicrobials > Antiparasitics > Agents against Amebiasis and other antiprotozoals > Others

## Comment
  ATC code: P01AX07
  Chemical structure group: DG01013

## Cross-references
  CAS: 82952-64-5
  PubChem: 47207897
  LigandBox: D06239
